4-(N-methyl-N-nitrosamino)-1-(3-pyridyl)-1-butanone (part 2 of 2)
Homo sapiens, Comparative Toxicogenomics Database, MeSH C016583

- 4-(N-methyl-N-nitrosamino)-1-(3-pyridyl)-1-butanone results in decreased expression of and affects the localization of MSH2 protein (PMID 32326378)
- [4-(N-methyl-N-nitrosamino)-1-(3-pyridyl)-1-butanone co-treated with Benzo(a)pyrene] results in increased expression of MT1E mRNA (PMID 21882252)
- Catechin inhibits the reaction [[4-(N-methyl-N-nitrosamino)-1-(3-pyridyl)-1-butanone co-treated with Benzo(a)pyrene] results in increased expression of MT1E mRNA] (PMID 21882252)
- [Nicotine co-treated with 4-(N-methyl-N-nitrosamino)-1-(3-pyridyl)-1-butanone] results in increased expression of NANOG protein (PMID 30259641)
- Bungarotoxins inhibits the reaction [4-(N-methyl-N-nitrosamino)-1-(3-pyridyl)-1-butanone results in increased expression of NFKB1 mRNA] (PMID 16835749)
- Mecamylamine inhibits the reaction [4-(N-methyl-N-nitrosamino)-1-(3-pyridyl)-1-butanone results in increased expression of NFKB1 mRNA] (PMID 16835749)
- SN50 peptide inhibits the reaction [4-(N-methyl-N-nitrosamino)-1-(3-pyridyl)-1-butanone results in increased activity of NFKB1 protein] (PMID 18508827)
- U 0126 inhibits the reaction [4-(N-methyl-N-nitrosamino)-1-(3-pyridyl)-1-butanone results in increased activity of NFKB1 protein] (PMID 18508827)
- NIPBL mRNA alternative form promotes the reaction [4-(N-methyl-N-nitrosamino)-1-(3-pyridyl)-1-butanone results in decreased expression of PARP1 protein] (PMID 35435490)
- NIPBL mRNA alternative form promotes the reaction [4-(N-methyl-N-nitrosamino)-1-(3-pyridyl)-1-butanone results in decreased expression of PCNA protein] (PMID 35435490)
- NIPBL mRNA alternative form promotes the reaction [4-(N-methyl-N-nitrosamino)-1-(3-pyridyl)-1-butanone results in decreased expression of XRCC1 protein] (PMID 35435490)
- NIPBL mRNA alternative form results in increased susceptibility to 4-(N-methyl-N-nitrosamino)-1-(3-pyridyl)-1-butanone (PMID 35435490)
- Bungarotoxins inhibits the reaction [4-(N-methyl-N-nitrosamino)-1-(3-pyridyl)-1-butanone results in increased expression of PCNA mRNA] (PMID 16835749)
- [Benzo(a)pyrene co-treated with 4-(N-methyl-N-nitrosamino)-1-(3-pyridyl)-1-butanone] results in decreased expression of PCSK2 mRNA (PMID 20146248)
- [4-(N-methyl-N-nitrosamino)-1-(3-pyridyl)-1-butanone co-treated with Benzo(a)pyrene] results in increased expression of PER1 mRNA (PMID 21882252)
- Catechin inhibits the reaction [[4-(N-methyl-N-nitrosamino)-1-(3-pyridyl)-1-butanone co-treated with Benzo(a)pyrene] results in increased expression of PER1 mRNA] (PMID 21882252)
- [4-(5-(4-chlorophenyl)-3-(trifluoromethyl)-1H-pyrazol-1-yl)benzenesulfonamide results in decreased activity of PTGS2 protein] inhibits the reaction [4-(N-methyl-N-nitrosamino)-1-(3-pyridyl)-1-butanone results in increased abundance of Dinoprostone] (PMID 18805435)
- Bungarotoxins inhibits the reaction [4-(N-methyl-N-nitrosamino)-1-(3-pyridyl)-1-butanone results in increased activity of PTGS2 protein] (PMID 18805435)
- Propranolol inhibits the reaction [4-(N-methyl-N-nitrosamino)-1-(3-pyridyl)-1-butanone results in increased activity of PTGS2 protein] (PMID 18805435)
- SB 203580 inhibits the reaction [4-(N-methyl-N-nitrosamino)-1-(3-pyridyl)-1-butanone results in increased activity of PTGS2 protein] (PMID 18805435)
- U 0126 inhibits the reaction [4-(N-methyl-N-nitrosamino)-1-(3-pyridyl)-1-butanone results in increased activity of PTGS2 protein] (PMID 18805435)
- [Nicotine co-treated with 4-(N-methyl-N-nitrosamino)-1-(3-pyridyl)-1-butanone] results in increased expression of PTK2 protein (PMID 30259641)
- 4-(5-(4-chlorophenyl)-3-(trifluoromethyl)-1H-pyrazol-1-yl)benzenesulfonamide inhibits the reaction [4-(N-methyl-N-nitrosamino)-1-(3-pyridyl)-1-butanone results in increased phosphorylation of RB1 protein] (PMID 18805435)
- 4-(N-methyl-N-nitrosamino)-1-(3-pyridyl)-1-butanone results in increased expression of and affects the localization of RELA protein (PMID 18508827)
- [Benzo(a)pyrene co-treated with 4-(N-methyl-N-nitrosamino)-1-(3-pyridyl)-1-butanone] results in increased expression of RGMB mRNA (PMID 20146248)
- [Nicotine co-treated with 4-(N-methyl-N-nitrosamino)-1-(3-pyridyl)-1-butanone] results in increased phosphorylation of RPS6KB1 protein (PMID 30259641)
- [4-(N-methyl-N-nitrosamino)-1-(3-pyridyl)-1-butanone co-treated with Benzo(a)pyrene] results in increased expression of S100P mRNA (PMID 21882252)
- Catechin inhibits the reaction [[4-(N-methyl-N-nitrosamino)-1-(3-pyridyl)-1-butanone co-treated with Benzo(a)pyrene] results in increased expression of S100P mRNA] (PMID 21882252)
- 4-(N-methyl-N-nitrosamino)-1-(3-pyridyl)-1-butanone promotes the reaction [SLCO1B1 protein results in increased import of estrone sulfate] (PMID 27450509)
- [4-(N-methyl-N-nitrosamino)-1-(3-pyridyl)-1-butanone co-treated with Benzo(a)pyrene] results in increased expression of SPRR1B mRNA (PMID 21882252)
- Catechin inhibits the reaction [[4-(N-methyl-N-nitrosamino)-1-(3-pyridyl)-1-butanone co-treated with Benzo(a)pyrene] results in increased expression of SPRR1B mRNA] (PMID 21882252)
- Bungarotoxins inhibits the reaction [4-(N-methyl-N-nitrosamino)-1-(3-pyridyl)-1-butanone results in increased activity of STAT1 protein] (PMID 16582591)
- Bungarotoxins inhibits the reaction [4-(N-methyl-N-nitrosamino)-1-(3-pyridyl)-1-butanone results in increased expression of STAT1 mRNA] (PMID 16835749)
- Mecamylamine inhibits the reaction [4-(N-methyl-N-nitrosamino)-1-(3-pyridyl)-1-butanone results in increased activity of STAT1 protein] (PMID 16582591)
- [4-(N-methyl-N-nitrosamino)-1-(3-pyridyl)-1-butanone co-treated with Benzo(a)pyrene] results in decreased expression of TNFRSF8 mRNA (PMID 21882252)
- Catechin inhibits the reaction [[4-(N-methyl-N-nitrosamino)-1-(3-pyridyl)-1-butanone co-treated with Benzo(a)pyrene] results in decreased expression of TNFRSF8 mRNA] (PMID 21882252)
- 4-(5-(4-chlorophenyl)-3-(trifluoromethyl)-1H-pyrazol-1-yl)benzenesulfonamide inhibits the reaction [4-(N-methyl-N-nitrosamino)-1-(3-pyridyl)-1-butanone results in decreased expression of TP53 protein] (PMID 18805435)
- 4-(N-methyl-N-nitrosamino)-1-(3-pyridyl)-1-butanone inhibits the reaction [sodium arsenite affects the localization of TP53 protein] (PMID 19931552)
- 4-(N-methyl-N-nitrosamino)-1-(3-pyridyl)-1-butanone inhibits the reaction [sodium arsenite results in increased activity of TP53 protein] (PMID 19931552)
- UGT1A10 protein results in increased glucuronidation of 4-(N-methyl-N-nitrosamino)-1-(3-pyridyl)-1-butanone (PMID 31307193)
- UGT1A4 gene polymorphism results in increased glucuronidation of 4-(N-methyl-N-nitrosamino)-1-(3-pyridyl)-1-butanone (PMID 14871856)
- UGT1A4 protein results in increased glucuronidation of 4-(N-methyl-N-nitrosamino)-1-(3-pyridyl)-1-butanone (PMID 14871856, 31307193)
- UGT1A9 protein results in increased glucuronidation of 4-(N-methyl-N-nitrosamino)-1-(3-pyridyl)-1-butanone (PMID 31307193)
- UGT2B10 protein results in increased glucuronidation of 4-(N-methyl-N-nitrosamino)-1-(3-pyridyl)-1-butanone (PMID 31307193)
- UGT2B17 protein results in increased glucuronidation of 4-(N-methyl-N-nitrosamino)-1-(3-pyridyl)-1-butanone (PMID 31307193)
- UGT2B7 gene polymorphism results in decreased glucuronidation of 4-(N-methyl-N-nitrosamino)-1-(3-pyridyl)-1-butanone (PMID 14871856)
- UGT2B7 protein results in increased glucuronidation of 4-(N-methyl-N-nitrosamino)-1-(3-pyridyl)-1-butanone (PMID 14871856, 31307193)
- [Nicotine co-treated with 4-(N-methyl-N-nitrosamino)-1-(3-pyridyl)-1-butanone] results in increased expression of XIAP protein (PMID 30259641)

Effects on cell and tissue processes:
- 4-(N-methyl-N-nitrosamino)-1-(3-pyridyl)-1-butanone results in increased activation of protein kinase B activity, in Lung, Cell Line, Tumor (PMID 28321046)
- Acetylcysteine inhibits the reaction [4-(N-methyl-N-nitrosamino)-1-(3-pyridyl)-1-butanone results in increased activation of protein kinase B activity], in Lung, Cell Line, Tumor (PMID 28321046)
- [Nicotine co-treated with 4-(N-methyl-N-nitrosamino)-1-(3-pyridyl)-1-butanone] results in increased activation of protein kinase B activity, in Mammary Glands, Human, Epithelial Cells, Cell Line, Transformed (PMID 30259641)
- Wortmannin inhibits the reaction [4-(N-methyl-N-nitrosamino)-1-(3-pyridyl)-1-butanone results in increased activation of protein kinase B activity], in Lung, Cell Line, Tumor (PMID 28321046)
- 2-(4-morpholinyl)-8-phenyl-4H-1-benzopyran-4-one inhibits the reaction [4-(N-methyl-N-nitrosamino)-1-(3-pyridyl)-1-butanone results in decreased anoikis], in Bronchi, Epithelial Cells, Cells, Cultured (PMID 12511591)
- 4-(N-methyl-N-nitrosamino)-1-(3-pyridyl)-1-butanone results in decreased anoikis, in Bronchi, Epithelial Cells, Cells, Cultured (PMID 12511591)
- Bungarotoxins inhibits the reaction [4-(N-methyl-N-nitrosamino)-1-(3-pyridyl)-1-butanone results in decreased anoikis], in Bronchi, Epithelial Cells, Cells, Cultured (PMID 12511591)
- 4-(N-methyl-N-nitrosamino)-1-(3-pyridyl)-1-butanone inhibits the reaction [Etoposide results in increased apoptotic DNA fragmentation], in Bronchi, Epithelial Cells, Cells, Cultured (PMID 12511591)
- 4-(N-methyl-N-nitrosamino)-1-(3-pyridyl)-1-butanone inhibits the reaction [Etoposide results in increased apoptotic process], in Bronchi, Epithelial Cells, Cells, Cultured (PMID 12511591)
- 4-(N-methyl-N-nitrosamino)-1-(3-pyridyl)-1-butanone inhibits the reaction [Hydrogen Peroxide results in increased apoptotic process], in Bronchi, Epithelial Cells, Cells, Cultured (PMID 12511591)
- [[4-(N-methyl-N-nitrosamino)-1-(3-pyridyl)-1-butanone results in decreased cell-abiotic substrate adhesion] which results in increased cell-cell adhesion] which results in decreased apoptotic process, in Bronchi, Epithelial Cells, Cell Line (PMID 34974052)
- IGF2BP1 protein affects the reaction [[[4-(N-methyl-N-nitrosamino)-1-(3-pyridyl)-1-butanone results in decreased cell-abiotic substrate adhesion] which results in increased cell-cell adhesion] which results in decreased apoptotic process], in Bronchi, Epithelial Cells, Cell Line (PMID 34974052)
- 4-(N-methyl-N-nitrosamino)-1-(3-pyridyl)-1-butanone results in increased canonical Wnt signaling pathway involved in stem cell proliferation, in Lung, Cell Line, Tumor (PMID 28321046)
- Acetylcysteine inhibits the reaction [4-(N-methyl-N-nitrosamino)-1-(3-pyridyl)-1-butanone results in increased canonical Wnt signaling pathway involved in stem cell proliferation], in Lung, Cell Line, Tumor (PMID 28321046)
- Benzamides analog inhibits the reaction [4-(N-methyl-N-nitrosamino)-1-(3-pyridyl)-1-butanone results in increased canonical Wnt signaling pathway involved in stem cell proliferation], in Lung, Cell Line, Tumor (PMID 28321046)
- diphenyleneiodonium inhibits the reaction [4-(N-methyl-N-nitrosamino)-1-(3-pyridyl)-1-butanone results in increased canonical Wnt signaling pathway involved in stem cell proliferation], in Lung, Cell Line, Tumor (PMID 28321046)
- Wortmannin inhibits the reaction [4-(N-methyl-N-nitrosamino)-1-(3-pyridyl)-1-butanone results in increased canonical Wnt signaling pathway involved in stem cell proliferation], in Lung, Cell Line, Tumor (PMID 28321046)
- 4-(N-methyl-N-nitrosamino)-1-(3-pyridyl)-1-butanone results in decreased cell-abiotic substrate adhesion, in Bronchi, Epithelial Cells, Cell Line (PMID 34974052)
- [4-(N-methyl-N-nitrosamino)-1-(3-pyridyl)-1-butanone results in decreased cell-abiotic substrate adhesion] which results in increased cell-cell adhesion, in Bronchi, Epithelial Cells, Cell Line (PMID 34974052)
- [[4-(N-methyl-N-nitrosamino)-1-(3-pyridyl)-1-butanone results in decreased cell-abiotic substrate adhesion] which results in increased cell-cell adhesion] which affects RNA modification, in Bronchi, Epithelial Cells, Cell Line (PMID 34974052)
- [[[4-(N-methyl-N-nitrosamino)-1-(3-pyridyl)-1-butanone results in decreased cell-abiotic substrate adhesion] which results in increased cell-cell adhesion] which affects RNA modification] which results in decreased abundance of N-methyladenosine, in Bronchi, Epithelial Cells, Cell Line (PMID 34974052)
- [[4-(N-methyl-N-nitrosamino)-1-(3-pyridyl)-1-butanone results in decreased cell-abiotic substrate adhesion] which results in increased cell-cell adhesion] which results in increased cell population proliferation, in Bronchi, Epithelial Cells, Cell Line (PMID 34974052)
- [[4-(N-methyl-N-nitrosamino)-1-(3-pyridyl)-1-butanone results in decreased cell-abiotic substrate adhesion] which results in increased cell-cell adhesion] which results in increased expression of IGF2BP1 protein, in Bronchi, Epithelial Cells, Cell Line (PMID 34974052)
- IGF2BP1 protein affects the reaction [[4-(N-methyl-N-nitrosamino)-1-(3-pyridyl)-1-butanone results in decreased cell-abiotic substrate adhesion] which results in increased cell-cell adhesion], in Bronchi, Epithelial Cells, Cell Line (PMID 34974052)
- IGF2BP1 protein affects the reaction [[[[4-(N-methyl-N-nitrosamino)-1-(3-pyridyl)-1-butanone results in decreased cell-abiotic substrate adhesion] which results in increased cell-cell adhesion] which affects RNA modification] which results in decreased abundance of N-methyladenosine], in Bronchi, Epithelial Cells, Cell Line (PMID 34974052)
- IGF2BP1 protein affects the reaction [[[4-(N-methyl-N-nitrosamino)-1-(3-pyridyl)-1-butanone results in decreased cell-abiotic substrate adhesion] which results in increased cell-cell adhesion] which results in increased cell population proliferation], in Bronchi, Epithelial Cells, Cell Line (PMID 34974052)
- 4-(N-methyl-N-nitrosamino)-1-(3-pyridyl)-1-butanone results in increased cell aggregation, in Mammary Glands, Human, Epithelial Cells, Cell Line, Transformed, Spheroids, Cellular (PMID 30259641)
- [Nicotine co-treated with 4-(N-methyl-N-nitrosamino)-1-(3-pyridyl)-1-butanone] results in increased cell aggregation, in Mammary Glands, Human, Epithelial Cells, Cell Line, Transformed, Spheroids, Cellular (PMID 30259641)
- 4-(N-methyl-N-nitrosamino)-1-(3-pyridyl)-1-butanone affects cell cycle, in Stomach, Cell Line, Tumor (PMID 18805435)
- 4-(N-methyl-N-nitrosamino)-1-(3-pyridyl)-1-butanone results in increased cell migration, in Endometrium, Cell Line, Tumor (PMID 30236600)
- 4-(5-(4-chlorophenyl)-3-(trifluoromethyl)-1H-pyrazol-1-yl)benzenesulfonamide inhibits the reaction [4-(N-methyl-N-nitrosamino)-1-(3-pyridyl)-1-butanone results in increased cell population proliferation], in Stomach, Cell Line, Tumor (PMID 18805435)
- [4-(N-methyl-N-nitrosamino)-1-(3-pyridyl)-1-butanone results in increased activity of PTGS2 protein] inhibits the reaction [4-(N-methyl-N-nitrosamino)-1-(3-pyridyl)-1-butanone results in increased cell population proliferation], in Stomach, Cell Line, Tumor (PMID 18805435)
- [4-(N-methyl-N-nitrosamino)-1-(3-pyridyl)-1-butanone results in increased activity of PTGS2 protein] inhibits the reaction [Nicotine results in increased cell population proliferation], in Stomach, Cell Line, Tumor (PMID 18805435)
- 4-(N-methyl-N-nitrosamino)-1-(3-pyridyl)-1-butanone results in increased cell population proliferation, in Lung, Cell Line, Tumor (PMID 17459420, 2573356)
- 4-(N-methyl-N-nitrosamino)-1-(3-pyridyl)-1-butanone results in increased cell population proliferation, in Stomach, Cell Line, Tumor (PMID 18805435)
- 4-(N-methyl-N-nitrosamino)-1-(3-pyridyl)-1-butanone results in increased cell population proliferation, in Endometrium, Cell Line, Tumor (PMID 30236600)
- Bungarotoxins inhibits the reaction [4-(N-methyl-N-nitrosamino)-1-(3-pyridyl)-1-butanone results in increased cell population proliferation], in Stomach, Cell Line, Tumor (PMID 18805435)
- Dinoprostone affects the reaction [4-(N-methyl-N-nitrosamino)-1-(3-pyridyl)-1-butanone results in increased cell population proliferation], in Stomach, Cell Line, Tumor (PMID 18805435)
- Isoproterenol inhibits the reaction [4-(N-methyl-N-nitrosamino)-1-(3-pyridyl)-1-butanone results in increased cell population proliferation], in Lung, Cell Line, Tumor (PMID 17459420)
- Propranolol inhibits the reaction [4-(N-methyl-N-nitrosamino)-1-(3-pyridyl)-1-butanone results in increased cell population proliferation], in Stomach, Cell Line, Tumor (PMID 18805435)
- PTGS2 protein affects the reaction [4-(N-methyl-N-nitrosamino)-1-(3-pyridyl)-1-butanone results in increased cell population proliferation], in Stomach, Cell Line, Tumor (PMID 18805435)
- SB 203580 inhibits the reaction [4-(N-methyl-N-nitrosamino)-1-(3-pyridyl)-1-butanone results in increased cell population proliferation], in Stomach, Cell Line, Tumor (PMID 18805435)
- Theophylline inhibits the reaction [4-(N-methyl-N-nitrosamino)-1-(3-pyridyl)-1-butanone results in increased cell population proliferation], in Lung, Cell Line, Tumor (PMID 17459420)
- U 0126 inhibits the reaction [4-(N-methyl-N-nitrosamino)-1-(3-pyridyl)-1-butanone results in increased cell population proliferation], in Stomach, Cell Line, Tumor (PMID 18805435)
- 4-(N-methyl-N-nitrosamino)-1-(3-pyridyl)-1-butanone results in increased cellular metabolic process, in Hypopharynx, Cell Line, Tumor (PMID 32326378)
- 4-(N-methyl-N-nitrosamino)-1-(3-pyridyl)-1-butanone results in increased cellular metabolic process, in Lung, Cell Line, Tumor (PMID 32326378)
- MIR21 mRNA affects the reaction [4-(N-methyl-N-nitrosamino)-1-(3-pyridyl)-1-butanone results in increased cellular metabolic process], in Hypopharynx, Cell Line, Tumor (PMID 32326378)
- MIR21 mRNA affects the reaction [4-(N-methyl-N-nitrosamino)-1-(3-pyridyl)-1-butanone results in increased cellular metabolic process], in Lung, Cell Line, Tumor (PMID 32326378)
- 3-phenylpropyl isothiocyanate inhibits the reaction [4-(N-methyl-N-nitrosamino)-1-(3-pyridyl)-1-butanone results in increased cellular response to DNA damage stimulus], in Liver, Cell Line (PMID 25075717, 25221795)
- 4-(N-methyl-N-nitrosamino)-1-(3-pyridyl)-1-butanone results in increased cellular response to DNA damage stimulus, in Liver, Cell Line (PMID 25075717, 25221795)
- 4-(N-methyl-N-nitrosamino)-1-(3-pyridyl)-1-butanone results in increased cellular response to DNA damage stimulus, in Lung, Cells, Cultured (PMID 30552994)
- [4-(N-methyl-N-nitrosamino)-1-(3-pyridyl)-1-butanone results in increased cellular response to DNA damage stimulus] which results in increased abundance of 4-(N-methyl-N-nitrosamino)-1-(3-pyridyl)-1-butanone metabolite, in Lung, Cells, Cultured (PMID 30552994)
- alpha-nicotyrine inhibits the reaction [4-(N-methyl-N-nitrosamino)-1-(3-pyridyl)-1-butanone results in increased cellular response to DNA damage stimulus], in Liver, Cell Line (PMID 25075717)
- Cotinine inhibits the reaction [4-(N-methyl-N-nitrosamino)-1-(3-pyridyl)-1-butanone results in increased cellular response to DNA damage stimulus], in Liver, Cell Line (PMID 25075717)
- Nicotine inhibits the reaction [4-(N-methyl-N-nitrosamino)-1-(3-pyridyl)-1-butanone results in increased cellular response to DNA damage stimulus], in Liver, Cell Line (PMID 25075717)
- 4-(N-methyl-N-nitrosamino)-1-(3-pyridyl)-1-butanone results in increased cellular response to nicotine, in Mammary Glands, Human, Epithelial Cells, Cell Line, Transformed (PMID 30259641)
- [Nicotine results in increased cellular response to toxic substance] which results in increased susceptibility to 4-(N-methyl-N-nitrosamino)-1-(3-pyridyl)-1-butanone, in Mammary Glands, Human, Epithelial Cells, Cell Line, Transformed (PMID 30259641)
- 2-(4-morpholinyl)-8-phenyl-4H-1-benzopyran-4-one inhibits the reaction [4-(N-methyl-N-nitrosamino)-1-(3-pyridyl)-1-butanone results in increased histone H3 acetylation], in A549 Cells (PMID 34784199)
- 4-(N-methyl-N-nitrosamino)-1-(3-pyridyl)-1-butanone results in increased histone H3 acetylation, in HaCaT Cells (PMID 34784199)
- 4-(N-methyl-N-nitrosamino)-1-(3-pyridyl)-1-butanone results in increased histone H3 acetylation, in MCF-7 Cells (PMID 34784199)
- 4-(N-methyl-N-nitrosamino)-1-(3-pyridyl)-1-butanone results in increased histone H3 acetylation, in Embryo, Mammalian, Lung, Fibroblasts, Cell Line (PMID 34784199)
- 4-(N-methyl-N-nitrosamino)-1-(3-pyridyl)-1-butanone results in increased histone H3 acetylation, in A549 Cells (PMID 34784199)
- GSK690693 inhibits the reaction [4-(N-methyl-N-nitrosamino)-1-(3-pyridyl)-1-butanone results in increased histone H3 acetylation], in A549 Cells (PMID 34784199)
- methyllycaconitine inhibits the reaction [4-(N-methyl-N-nitrosamino)-1-(3-pyridyl)-1-butanone results in increased histone H3 acetylation], in A549 Cells (PMID 34784199)
- Wortmannin inhibits the reaction [4-(N-methyl-N-nitrosamino)-1-(3-pyridyl)-1-butanone results in increased histone H3 acetylation], in A549 Cells (PMID 34784199)
- 4-(N-methyl-N-nitrosamino)-1-(3-pyridyl)-1-butanone results in increased negative regulation of base-excision repair, in Bronchi, Epithelial Cells, Cell Line (PMID 35435490)
- 4-(N-methyl-N-nitrosamino)-1-(3-pyridyl)-1-butanone results in increased negative regulation of cell population proliferation, in Bronchi, Epithelial Cells, Cell Line (PMID 35435490)
- NIPBL mRNA alternative form promotes the reaction [4-(N-methyl-N-nitrosamino)-1-(3-pyridyl)-1-butanone results in increased negative regulation of cell population proliferation], in Bronchi, Epithelial Cells, Cell Line (PMID 35435490)
- 4-(N-methyl-N-nitrosamino)-1-(3-pyridyl)-1-butanone results in increased negative regulation of mitotic cell cycle, in Bronchi, Epithelial Cells, Cell Line (PMID 35435490)
- NIPBL mRNA alternative form promotes the reaction [4-(N-methyl-N-nitrosamino)-1-(3-pyridyl)-1-butanone results in increased negative regulation of mitotic cell cycle], in Bronchi, Epithelial Cells, Cell Line (PMID 35435490)
- 4-(N-methyl-N-nitrosamino)-1-(3-pyridyl)-1-butanone results in increased positive regulation of apoptotic process, in Bronchi, Epithelial Cells, Cell Line (PMID 35435490)
- NIPBL mRNA alternative form promotes the reaction [4-(N-methyl-N-nitrosamino)-1-(3-pyridyl)-1-butanone results in increased positive regulation of apoptotic process], in Bronchi, Epithelial Cells, Cell Line (PMID 35435490)
- 4-(N-methyl-N-nitrosamino)-1-(3-pyridyl)-1-butanone results in increased positive regulation of canonical Wnt signaling pathway, in Lung, Cell Line, Tumor (PMID 28321046)
- [4-(N-methyl-N-nitrosamino)-1-(3-pyridyl)-1-butanone results in increased positive regulation of canonical Wnt signaling pathway] which affects the localization of CTNNB1 protein, in Lung, Cell Line, Tumor (PMID 28321046)
- Acetylcysteine inhibits the reaction [4-(N-methyl-N-nitrosamino)-1-(3-pyridyl)-1-butanone results in increased positive regulation of canonical Wnt signaling pathway], in Lung, Cell Line, Tumor (PMID 28321046)
- Acetylcysteine inhibits the reaction [[4-(N-methyl-N-nitrosamino)-1-(3-pyridyl)-1-butanone results in increased positive regulation of canonical Wnt signaling pathway] which affects the localization of CTNNB1 protein], in Lung, Cell Line, Tumor (PMID 28321046)
- [CYP2A13 protein co-treated with 4-(N-methyl-N-nitrosamino)-1-(3-pyridyl)-1-butanone] results in increased positive regulation of cell death, in Lung, Epithelial Cells, Cell Line, Tumor (PMID 26231820)
- 4-(N-methyl-N-nitrosamino)-1-(3-pyridyl)-1-butanone results in increased positive regulation of cell migration, in Mammary Glands, Human, Epithelial Cells, Cell Line, Transformed (PMID 30259641)
- [Nicotine co-treated with 4-(N-methyl-N-nitrosamino)-1-(3-pyridyl)-1-butanone] results in increased positive regulation of cell migration, in Mammary Glands, Human, Epithelial Cells, Cell Line, Transformed (PMID 30259641)
- 4-(N-methyl-N-nitrosamino)-1-(3-pyridyl)-1-butanone results in increased positive regulation of cell population proliferation, in Mammary Glands, Human, Epithelial Cells, Cell Line, Transformed (PMID 30259641)
- [Nicotine co-treated with 4-(N-methyl-N-nitrosamino)-1-(3-pyridyl)-1-butanone] results in increased positive regulation of cell population proliferation, in Mammary Glands, Human, Epithelial Cells, Cell Line, Transformed (PMID 30259641)
- 4-(N-methyl-N-nitrosamino)-1-(3-pyridyl)-1-butanone results in increased positive regulation of G1/S transition of mitotic cell cycle, in Mammary Glands, Human, Epithelial Cells, Cell Line, Transformed (PMID 30259641)
- [4-(N-methyl-N-nitrosamino)-1-(3-pyridyl)-1-butanone results in increased positive regulation of G1/S transition of mitotic cell cycle] which results in increased S phase, in Mammary Glands, Human, Epithelial Cells, Cell Line, Transformed (PMID 30259641)
- [Nicotine co-treated with 4-(N-methyl-N-nitrosamino)-1-(3-pyridyl)-1-butanone] results in increased positive regulation of G1/S transition of mitotic cell cycle, in Mammary Glands, Human, Epithelial Cells, Cell Line, Transformed (PMID 30259641)
- [[Nicotine co-treated with 4-(N-methyl-N-nitrosamino)-1-(3-pyridyl)-1-butanone] results in increased positive regulation of G1/S transition of mitotic cell cycle] which results in increased S phase, in Mammary Glands, Human, Epithelial Cells, Cell Line, Transformed (PMID 30259641)
- 4-(N-methyl-N-nitrosamino)-1-(3-pyridyl)-1-butanone results in increased positive regulation of phosphatidylinositol 3-kinase signaling, in Mammary Glands, Human, Epithelial Cells, Cell Line, Transformed (PMID 30259641)
- [4-(N-methyl-N-nitrosamino)-1-(3-pyridyl)-1-butanone metabolite co-treated with cupric chloride co-treated with NADP] results in increased positive regulation of reactive oxygen species biosynthetic process, in Lung, Microsomes (PMID 32672941)
- [[4-(N-methyl-N-nitrosamino)-1-(3-pyridyl)-1-butanone metabolite co-treated with cupric chloride co-treated with NADP] results in increased positive regulation of reactive oxygen species biosynthetic process] which results in increased abundance of Hydrogen Peroxide, in Lung, Microsomes (PMID 32672941)
- [[4-(N-methyl-N-nitrosamino)-1-(3-pyridyl)-1-butanone metabolite co-treated with cupric chloride co-treated with NADP] results in increased positive regulation of reactive oxygen species biosynthetic process] which results in increased abundance of Hydroxyl Radical, in Lung, Microsomes (PMID 32672941)
- [[4-(N-methyl-N-nitrosamino)-1-(3-pyridyl)-1-butanone metabolite co-treated with cupric chloride co-treated with NADP] results in increased positive regulation of reactive oxygen species biosynthetic process] which results in increased abundance of Singlet Oxygen, in Lung, Microsomes (PMID 32672941)
- 4-(N-methyl-N-nitrosamino)-1-(3-pyridyl)-1-butanone results in increased positive regulation of reactive oxygen species biosynthetic process, in Lung, Cell Line, Tumor (PMID 28321046)
- Acetylcysteine inhibits the reaction [4-(N-methyl-N-nitrosamino)-1-(3-pyridyl)-1-butanone results in increased positive regulation of reactive oxygen species biosynthetic process], in Lung, Cell Line, Tumor (PMID 28321046)
- diphenyleneiodonium inhibits the reaction [4-(N-methyl-N-nitrosamino)-1-(3-pyridyl)-1-butanone results in increased positive regulation of reactive oxygen species biosynthetic process], in Lung, Cell Line, Tumor (PMID 28321046)
- 4-(N-methyl-N-nitrosamino)-1-(3-pyridyl)-1-butanone results in increased positive regulation of stem cell differentiation, in Mammary Glands, Human, Epithelial Cells, Cell Line, Transformed, Neoplastic Stem Cells (PMID 30259641)
- [Nicotine co-treated with 4-(N-methyl-N-nitrosamino)-1-(3-pyridyl)-1-butanone] results in increased positive regulation of stem cell differentiation, in Mammary Glands, Human, Epithelial Cells, Cell Line, Transformed, Neoplastic Stem Cells (PMID 30259641)
- 4-(N-methyl-N-nitrosamino)-1-(3-pyridyl)-1-butanone results in increased positive regulation of stem cell proliferation, in Lung, Cell Line, Tumor (PMID 28321046)
- Acetylcysteine inhibits the reaction [4-(N-methyl-N-nitrosamino)-1-(3-pyridyl)-1-butanone results in increased positive regulation of stem cell proliferation], in Lung, Cell Line, Tumor (PMID 28321046)
- Benzamides analog inhibits the reaction [4-(N-methyl-N-nitrosamino)-1-(3-pyridyl)-1-butanone results in increased positive regulation of stem cell proliferation], in Lung, Cell Line, Tumor (PMID 28321046)
- diphenyleneiodonium inhibits the reaction [4-(N-methyl-N-nitrosamino)-1-(3-pyridyl)-1-butanone results in increased positive regulation of stem cell proliferation], in Lung, Cell Line, Tumor (PMID 28321046)
- Wortmannin inhibits the reaction [4-(N-methyl-N-nitrosamino)-1-(3-pyridyl)-1-butanone results in increased positive regulation of stem cell proliferation], in Lung, Cell Line, Tumor (PMID 28321046)
- 4-(N-methyl-N-nitrosamino)-1-(3-pyridyl)-1-butanone affects protein import into nucleus, in Hypopharynx, Cell Line, Tumor (PMID 32326378)
- 4-(N-methyl-N-nitrosamino)-1-(3-pyridyl)-1-butanone affects protein import into nucleus, in Lung, Cell Line, Tumor (PMID 32326378)
- [4-(N-methyl-N-nitrosamino)-1-(3-pyridyl)-1-butanone affects protein import into nucleus] which results in decreased import of MLH1 protein, in Hypopharynx, Cell Line, Tumor (PMID 32326378)
- [4-(N-methyl-N-nitrosamino)-1-(3-pyridyl)-1-butanone affects protein import into nucleus] which results in decreased import of MLH1 protein, in Lung, Cell Line, Tumor (PMID 32326378)
- [4-(N-methyl-N-nitrosamino)-1-(3-pyridyl)-1-butanone affects protein import into nucleus] which results in decreased import of MSH2 protein, in Hypopharynx, Cell Line, Tumor (PMID 32326378)
- [4-(N-methyl-N-nitrosamino)-1-(3-pyridyl)-1-butanone affects protein import into nucleus] which results in decreased import of MSH2 protein, in Lung, Cell Line, Tumor (PMID 32326378)
- 4-(N-methyl-N-nitrosamino)-1-(3-pyridyl)-1-butanone results in increased reactive oxygen species biosynthetic process, in Endometrium, Cell Line, Tumor (PMID 30236600)
